PARK7 (Homo sapiens): relations recorded in Comparative Toxicogenomics Database
Pathway Commons computed the links between genes from records about chemicals. Many just mean that two genes share a chemical or a treatment in the cited papers.

PARK7 catalyses a step that precedes the step catalysed by GSTA1 [PMID 8886613, 9084911, 15946636, 18331584]; GSTA2 [PMID 9084911, 9877184, 15946636, 18331584]; GSTA4 [PMID 14727915, 18331584]; GSTM1 [PMID 6095330, 7826396, 8886613, 9084911, 9545290, 10973735 and 1 more]; GSTM2 [PMID 8924604, 10858281, 18331584]; GSTM3 [PMID 9545290, 18331584]; GSTP1 [PMID 7826396, 8886613, 9877184, 18331584]; GSTT1 [PMID 14727918, 18331584]; GSTZ1 [PMID 1846734, 18331584]; MPO [PMID 18331584].
PARK7 changes the state of ABCC1 [PMID 15579473, 18331584]; AKR1B1 [PMID 11306073, 18331584]; AKT1 [PMID 28245986]; ALB [PMID 18331584, 23791970]; AS3MT [PMID 18331584, 22955273, 25349987]; ATF4 [PMID 18331584, 24515801]; BID [PMID 16219905, 18331584]; CASP3 [PMID 12140745, 18331584, 18594523, 24036456]; CASP7 [PMID 18331584, 24515801]; CASP8 [PMID 18331584, 24515801]; CCL2 [PMID 10919993, 18331584]; CCL5 [PMID 10919993, 18331584]; CXCL8 [PMID 10919993, 18331584, 20457211]; CYP3A4 [PMID 18206979, 18331584]; GAPDH [PMID 18331584, 21827172]; GSK3B [PMID 28245986]; GSTA1 [PMID 12147362, 18331584]; GSTA3 [PMID 15454730, 15595823, 18331584]; GSTM1 [PMID 18331584, 22085405]; GSTZ1 [PMID 9396740, 11327815, 12852784, 15173170, 18331584]; HRAS [PMID 9345283, 18331584]; IFNG [PMID 17079650, 18214930, 18331584]; IL10 [PMID 18214930, 18331584]; IL13 [PMID 17079650, 18214930, 18331584]; IL4 [PMID 18214930, 18331584].
PARK7 changes the state of IL6 [PMID 17079650, 18331584]; MMP2 [PMID 15147517, 18331584]; MMP9 [PMID 15147517, 17015178, 18331584]; NFKB1 [PMID 17640567, 18331584]; PARP1 [PMID 14660655, 16112521, 18331584, 24036456, 24515801, 26887594]; PTK2 [PMID 12140745, 14660655, 17640567, 18331584, 18594523, 21300145]; RELA [PMID 17640567, 18331584]; SIRT1 [PMID 18331584]; SOD1 [PMID 18331584, 31162603]; TARDBP [PMID 30372676]; TNF [PMID 17079650, 18331584]; TP53 [PMID 12807757, 18331584].
PARK7 controls consumption of chelidonine [PMID 18331584]; ethanol [PMID 18331584].
PARK7 controls expression of CD68 [PMID 29649621]; LAMP2 [PMID 29649621]; NDUFS3 [PMID 29649621]; NOS2 [PMID 29649621]; SNCA [PMID 29649621].
PARK7 controls production of glutathione [PMID 18331584].
PARK7 has its expression controlled by PRKN [PMID 31926197].
PARK7 has its state changed by ABCB1 [PMID 23792957, 32946573]; ALAD [PMID 23792957, 25728017]; AQP7 [PMID 11972053, 32406909]; AQP9 [PMID 11972053, 19341753, 32406909]; AS3MT [PMID 28537708, 32406909]; ATOX1 [PMID 23792957, 32278528]; ATP7A [PMID 11350187, 14985339, 15467011, 15923132, 21336677, 23345593 and 5 more]; ATP7B [PMID 16549536, 23792957, 24368744, 24522273, 32278528]; CLDN3 [PMID 23053666, 23792957]; CLDN4 [PMID 23053666, 23792957]; CTSL [PMID 23968587, 32406909]; GCLC [PMID 19515364, 23792957]; GCLM [PMID 18560528, 21925580, 23792957]; GSS [PMID 21967774, 23792957]; GSTA1 [PMID 19515364, 23792957]; GSTM1 [PMID 19515364, 23792957, 25728017]; GSTO1 [PMID 16930657, 32406909]; GSTP1 [PMID 18560528, 19515364, 21967774, 23792957]; GSTT1 [PMID 19515364, 21967774, 23792957]; MT1A [PMID 19515364, 22233731, 23792957]; MT1M [PMID 22233731, 23792957]; MT2A [PMID 22233731, 23792957]; MT4 [PMID 19515364, 23792957]; MTHFR [PMID 23792957, 24583748]; OGA.
PARK7 has its state changed by PNP [PMID 12928150, 19248796, 32406909]; PTGS2 [PMID 19105592]; SCO1 [PMID 21563821, 23792957]; SCO2 [PMID 21563821, 23345593, 23792957]; SELENBP1 [PMID 23720494, 23792957]; SELENOP [PMID 21967774, 23792957]; SLC11A2 [PMID 23792957, 25772431]; SLC22A8 [PMID 23792957, 32946573]; SLC31A1 [PMID 23792957, 25594011, 32278528]; SLC31A2 [PMID 23792957, 24522273]; SLC3A2 [PMID 23792957, 28786956]; SLCO1B1 [PMID 16479312, 32406909]; SMIM1 [PMID 23720494, 23792957]; VDR [PMID 23792957, 25728017].
PARK7 is affected by (R,R,R)-alpha-tocopherol [PMID 16439141]; 17beta-hydroxy-17-methylestra-4,9,11-trien-3-one [PMID 17152098]; 2-amino-14,16-dimethyloctadecan-3-ol [PMID 32044396]; 4,4'-sulfonyldiphenol [PMID 34186270]; 4-phenylbutyric acid [PMID 17459145, 21372141]; CGP 52608 [PMID 28238834]; Copper; Cuprizon [PMID 34122009]; DDE [PMID 36842454]; Dienochlor [PMID 36842454]; Mercury [PMID 16823088]; N-acetyl-L-cysteine [PMID 18377993, 20851755, 32540572, 34897981]; N-benzyloxycarbonyl-L-leucyl-L-leucyl-L-leucinal [PMID 26409479]; N-methyl-4-phenylpyridinium [PMID 36629037]; Tri-allate [PMID 36842454]; arsenite(3-) [PMID 32406909]; benomyl [PMID 36842454]; benzene [PMID 16188089]; benzo[a]pyrene [PMID 27901495, 34332006]; bisphenol A [PMID 27156127, 30903817, 31601247, 33670352, 37567409]; butyric acid [PMID 21372141]; cadmium atom [PMID 35301059]; cadmium dichloride [PMID 24419708]; cannabidiol [PMID 34122009]; captan [PMID 36842454].
PARK7 is affected by cisplatin [PMID 25450742, 36965608]; cobalt dichloride [PMID 19376846]; crocidolite asbestos [PMID 17331233]; diazinon [PMID 36842454]; dicrotophos [PMID 28302478]; disodium selenite [PMID 18175754]; dithianon [PMID 36842454]; diuron [PMID 35967413]; enzyme inhibitor [PMID 23301498]; folpet [PMID 36842454]; formetanate [PMID 36842454]; garcinol [PMID 36629037]; hexachlorocyclohexane [PMID 36842454]; hydralazine [PMID 17183730]; hydrogen peroxide [PMID 11811539]; ivermectin [PMID 32959892]; mancozeb [PMID 36842454]; maneb [PMID 34897981, 36842454]; meloxicam [PMID 20851755]; oxamyl [PMID 36842454]; oxidopamine [PMID 18377993, 20851755, 25129099]; paracetamol [PMID 25704631]; paraquat [PMID 11697128, 11811539, 14662519, 20851755, 26409479, 34897981 and 1 more]; pirimiphos-methyl [PMID 36842454]; propineb [PMID 36842454].
PARK7 is affected by pyrimidifen [PMID 33512557]; quinone; resmethrin [PMID 36842454]; rotenone [PMID 16439141, 17459145, 18377993, 19063952, 26806867, 28245986 and 4 more]; sarin [PMID 19522546]; sodium arsenite [PMID 34032870]; thiram [PMID 36842454]; trans-piceid [PMID 31926197]; valproic acid [PMID 17183730, 17292431, 25979313]; vorinostat [PMID 20543569]; zineb [PMID 36842454]; ziram [PMID 36842454].
PARK7 is in a complex with BAG5; ESR1; G3BP1; RORA.